Equation: (R)-synephrine = (4-hydroxyphenyl)acetaldehyde + methylamine
Left side:
- (R)-synephrine [D-synephrine(1+)]: CHEBI:63694; formula C9H14NO2, charge 1; SMILES C[NH2+]C[C@H](O)c1ccc(O)cc1
Right side:
- (4-hydroxyphenyl)acetaldehyde: CHEBI:15621; formula C8H8O2, charge 0; SMILES O=CCc1ccc(O)cc1
- methylamine [methylammonium]: CHEBI:59338; formula CH6N, charge 1; SMILES C[NH3+]
Reaction SMILES (left to right): C[NH2+]C[C@H](O)C1=CC=C(O)C=C1>>[H]C(=O)CC1=CC=C(O)C=C1.C[NH3+]
Status: approved, chemically balanced.

Literature: PMID:3729420, PMID:1008837

Enzyme classification: EC 4.2.1.88, synephrine dehydratase
Gene Ontology function: GO:0050315 synephrine dehydratase activity
Cross-references: MetaCyc SYNEPHRINE-DEHYDRATASE-RXN; KEGG R03359
Rhea entry RHEA:32203.
